A compound

Properties
Formula: C11H18O9
Exact mass: 294.0951
Mol weight: 294.25

Classification
Lipids > FA  Fatty acyls > FA13 Fatty acyl glycosides > FA1301 Fatty acyl glycosides of mono- and disaccharides

This compound is Tuliposide B.
KEGG compound C08570

Cross-references
CAS: 19870-33-8
PubChem: 10763
LIPIDMAPS: LMFA13010038
KNApSAcK: C00001328
NIKKAJI: J15.501B
